Endothelial to hematopoietic transition enabled by crip2 Drer
Organism: Danio rerio
Type: Gene Ontology causal activity model
Gene products: crip2

Activities:
1. activity of crip2 [PMID 41601327]
   is causally upstream of or within endothelial to hematopoietic transition [PMID 41601327]